A compound

## Properties
Formula: C6H8O2
Exact mass: 112.0524
Mol weight: 112.13

## Reactions
this compound + NADP+ <=> Catechol + NADPH + H+ (R00814, EC 1.3.1.20)

This compound is trans-1,2-Dihydrobenzene-1,2-diol.
KEGG compound C04221

## Cross-references
PubChem: 6893
ChEBI: 10702
J-GLOBAL: J504.167H
